# Protoemetine <=> Ankorine
KEGG reaction R05897

Equation
Protoemetine <=> Ankorine

Compounds
  Ankorine (C09337, C19H29NO4)
  Protoemetine (C11816, C19H27NO3)

Substrate-product pairs
  Ankorine / Protoemetine (RC02030)

Pathways
  Isoquinoline alkaloid biosynthesis (map00950)

Comment
  unclear reaction
